MNXR197258: pyrogallol 1,2-oxygenase

Reaction: (2Z,4E)-2-hydroxyhexa-2,4-dienedioate + 2 H(+) = 1,2,3-trihydroxybenzene + O2
Mass and charge balanced.
Compounds:
- (2Z,4E)-2-hydroxyhexa-2,4-dienedioate (MNXM1371231; chebi:28080), C6H4O5, charge -2, SMILES O=C([O-])/C=C/C=C(\O)C(=O)[O-]
- H(+) (MNXM1; mnx:PROTON), H, charge 1, SMILES [H+]
- 1,2,3-trihydroxybenzene (MNXM1775; chebi:16164), C6H6O3, charge 0, SMILES OC1=CC=CC(O)=C1O
- O2 (MNXM735438; chebi:15379), O2, charge 0, SMILES O=O
EC numbers: 1.13.11.35 (pyrogallol 1,2-oxygenase)

The same reaction in each source database:
- MetaCyc PYROGALLOL-12-OXYGENASE-RXN: dioxygen + pyrogallol => (2Z,4E)-2-hydroxyhexa-2,4-dienedioate + 2 H+
- Rhea 19673: 1,2,3-trihydroxybenzene + O2 = (2Z,4E)-2-hydroxyhexa-2,4-dienedioate + 2 H(+)
